# Lipid A export ATP-binding/permease protein msbA (msbA, PA4997)

Organism: Pseudomonas aeruginosa PAO1
Location: Cell inner membrane; Multi-pass membrane protein
General function: Involved in nucleotide binding
Specific function: Involved in lipid A export and possibly also in glycerophospholipid export and for biogenesis of the outer membrane. Transmembrane domains (TMD) form a pore in the inner membrane and the ATP-binding domain (NBD) is responsible for energy generation

## Reactions
Adenosine triphosphate + core oligosaccharide lipid A + Water => ADP + Hydrogen ion + Phosphate + core oligosaccharide lipid A
Adenosine triphosphate + Water + cold adapted KDO(2)-lipid (A) => ADP + Hydrogen ion + Phosphate + cold adapted KDO(2)-lipid (A)

## Metabolites
Adenosine triphosphate; ADP; Hydrogen ion; KDO(2)-lipid IV(A); KDO2-Lipid A; Lipid A; Lipid A-core; PA(16:0/16:0); PE(14:0/14:0); PG(10:0(3-OH)/10:0(3-OH)); PG(10:0(3-OH)/10:0); PG(10:0(3-OH)/12:0(3-OH)); PG(10:0(3-OH)/12:0); PG(10:0(3-OH)/14:0(3-OH)); PG(10:0(3-OH)/14:0); PG(10:0(3-OH)/15:0); PG(10:0(3-OH)/15:0cyclo); PG(10:0(3-OH)/16:0); PG(10:0(3-OH)/16:1(9Z)); PG(10:0(3-OH)/17:0cycw7c); PG(10:0(3-OH)/18:1(9Z)); PG(10:0(3-OH)/19:0cycv8c); PG(10:0(3-OH)/19:iso); PG(10:0/10:0(3-OH)); PG(10:0/12:0(3-OH)); PG(10:0/14:0(3-OH)); PG(10:0/19:iso); PG(12:0(3-OH)/10:0(3-OH)); PG(12:0(3-OH)/10:0); PG(12:0(3-OH)/12:0(3-OH)); PG(12:0(3-OH)/12:0); PG(12:0(3-OH)/14:0(3-OH)); PG(12:0(3-OH)/14:0); PG(12:0(3-OH)/15:0); PG(12:0(3-OH)/15:0cyclo); PG(12:0(3-OH)/16:0); PG(12:0(3-OH)/16:1(9Z)); PG(12:0(3-OH)/17:0cycw7c); PG(12:0(3-OH)/18:1(9Z)); PG(12:0(3-OH)/19:0cycv8c); PG(12:0(3-OH)/19:iso); PG(12:0/10:0(3-OH)); PG(12:0/12:0(3-OH)); PG(12:0/12:0); PG(12:0/14:0(3-OH)); PG(12:0/19:iso); PG(14:0(3-OH)/10:0(3-OH)); PG(14:0(3-OH)/10:0); PG(14:0(3-OH)/12:0(3-OH)); PG(14:0(3-OH)/12:0); PG(14:0(3-OH)/14:0(3-OH)); PG(14:0(3-OH)/14:0); PG(14:0(3-OH)/15:0); PG(14:0(3-OH)/15:0cyclo); PG(14:0(3-OH)/16:0); PG(14:0(3-OH)/16:1(9Z)); PG(14:0(3-OH)/17:0cycw7c); PG(14:0(3-OH)/18:1(9Z)); PG(14:0(3-OH)/19:0cycv8c); PG(14:0(3-OH)/19:iso); PG(14:0/10:0(3-OH)); PG(14:0/12:0(3-OH)); PG(14:0/14:0(3-OH)); PG(14:0/14:0); PG(14:0/19:iso); PG(14:1(7Z)/14:1(7Z)); PG(15:0/10:0(3-OH)); PG(15:0/12:0(3-OH)); PG(15:0/14:0(3-OH)); PG(15:0/19:iso); PG(15:0cyclo/10:0(3-OH)); PG(15:0cyclo/12:0(3-OH)); PG(15:0cyclo/14:0(3-OH)); PG(15:0cyclo/19:iso); PG(16:0/10:0(3-OH)); PG(16:0/12:0(3-OH)); PG(16:0/14:0(3-OH)); PG(16:0/16:0); PG(16:0/19:iso); PG(16:1(9Z)/10:0(3-OH)); PG(16:1(9Z)/12:0(3-OH)); PG(16:1(9Z)/14:0(3-OH)); PG(16:1(9Z)/16:1(9Z)); PG(16:1(9Z)/19:iso); PG(17:0cycw7c/10:0(3-OH)); PG(17:0cycw7c/12:0(3-OH)); PG(17:0cycw7c/14:0(3-OH)); PG(17:0cycw7c/19:iso); PG(18:0/18:0); PG(18:1(11Z)/18:1(11Z)); PG(18:1(9Z)/10:0(3-OH)); PG(18:1(9Z)/12:0(3-OH)); PG(18:1(9Z)/14:0(3-OH)); PG(18:1(9Z)/19:iso); PG(19:0cycv8c/10:0(3-OH)); PG(19:0cycv8c/12:0(3-OH)); PG(19:0cycv8c/14:0(3-OH)); PG(19:0cycv8c/19:iso); PG(19:iso/10:0(3-OH)); PG(19:iso/10:0); PG(19:iso/12:0(3-OH)); PG(19:iso/12:0); PG(19:iso/14:0(3-OH)); PG(19:iso/14:0); PG(19:iso/15:0); PG(19:iso/15:0cyclo); PG(19:iso/16:0); PG(19:iso/16:1(9Z)); PG(19:iso/17:0cycw7c); PG(19:iso/18:1(9Z)); PG(19:iso/19:0cycv8c); PG(19:iso/19:iso); PGP(12:0/12:0); PGP(14:0/14:0); PGP(14:1(7Z)/14:1(7Z)); PGP(16:0/16:0); PGP(16:1(9Z)/16:1(9Z)); PGP(18:0/18:0); PGP(18:1(11Z)/18:1(11Z)); Phosphate; Water

## Gene Ontology
Component: cell part; integral to membrane; intrinsic to membrane; membrane part
Function: active transmembrane transporter activity; adenyl nucleotide binding; adenyl ribonucleotide binding; ATP binding; ATPase activity; ATPase activity, coupled to transmembrane movement of substances; binding; catalytic activity; hydrolase activity; hydrolase activity, acting on acid anhydrides; hydrolase activity, acting on acid anhydrides, in phosphorus-containing anhydrides; nucleoside binding; nucleoside-triphosphatase activity; nucleotide binding; P-P-bond-hydrolysis-driven transmembrane transporter activity; primary active transmembrane transporter activity; purine nucleoside binding; pyrophosphatase activity; transmembrane transporter activity; transporter activity
Process: establishment of localization; lipid transport; transmembrane transport; transport